Type: protein family
Organism: Homo sapiens

Curated causal relations that act on it:
FGF2 (Fibroblast growth factor 2) up-regulates [this protein family] (indirect).
  Evidence (PMID 20974802; Homo sapiens; inferred from 70% of family members): We show that several proline-directed mitogen-activated protein kinases (mapks), such as p38, erk1/2, and jnk1 are sufficient and required for the phosphorylation of ppps/tp motifs of lrp6. External stimuli, which control the activity of mapks, such as phorbol esters and fibroblast growth factor 2 (fgf2) control the choice of the lrp6-ppps/tp kinase and regulate the amplitude of lrp6 phosphorylation and wnt/beta-catenin-dependent transcription.

SHC1 (SHC-transforming protein 1) up-regulates the activity of [this protein family] (indirect).
  Evidence (PMID 17673906; Mus musculus, NIH-3T3 cell; inferred from 70% of family members): We report that upon TGF__ stimulation, the activated TGF__ type I receptor (T_RI) recruits and directly phosphorylates ShcA proteins on tyrosine and serine. This dual phosphorylation results from an intrinsic T_RI tyrosine kinase activity that complements its well_defined serine_threonine kinase function. TGF___induced ShcA phosphorylation induces ShcA association with Grb2 and Sos, thereby initiating the well_characterised pathway linking receptor tyrosine kinases with Erk MAP kinases.

PTPRB (Receptor-type tyrosine-protein phosphatase beta) up-regulates [this protein family] by dephosphorylation.
  Evidence (PMID 12840032; Homo sapiens; inferred from 70% of family members): When cells are stimulated with various ligands such as growth factors, hormones, neurotransmitters, or tumor promoters, erk1/2 is activated through dualphosphorylation at the -ptepy-motif. Subsequently, p-erk1/2 translocates into the nucleus and phosphorylates elk-1, thereby acting as a transcription factor for cell proliferationthese data indicate that sa-p-erk1/2 might not only be regulated by mkp such as rvhr, but also by pp1 and ptp as well

AMPK (complex: PRKAB2, PRKAG1, PRKAA2, PRKAA1, PRKAG3, PRKAG2, PRKAB1) up-regulates [this protein family] by phosphorylation.
  Evidence (PMID 20647423; Homo sapiens): Ampk recruitment and h2b ser36 phosphorylation colocalized within genes activated by ampk-dependent pathways, both in promoters and in transcribed regions.

LCK (Tyrosine-protein kinase Lck) up-regulates [this protein family] by phosphorylation.
  Evidence (PMID 17998336; Homo sapiens, T-lymphocyte; inferred from 70% of family members): The sh3 domain of lck modulates t-cell receptor-dependent activation of extracellular signal-regulated kinase through activation of raf-1.

MAP2K1 (Dual specificity mitogen-activated protein kinase kinase 1) up-regulates [this protein family] by phosphorylation.
  Evidence (PMID 12270934; Homo sapiens; inferred from 70% of family members): Mek1 as indicated by extensive phosphorylation of erk1 and erk2 during the initial 2 h of adipogenesis.

MAP2K2 (Dual specificity mitogen-activated protein kinase kinase 2) up-regulates [this protein family] by phosphorylation.
  Evidence (PMID 1411546; Homo sapiens, brain; inferred from 70% of family members): The primary structure of mek, a protein kinase that phosphorylates the erk gene product

MEK1/2 (protein family: MAP2K2, MAP2K1) up-regulates [this protein family] by phosphorylation.
  Evidence (PMID 12270934; Homo sapiens; inferred from 70% of family members): Mek1 as indicated by extensive phosphorylation of erk1 and erk2 during the initial 2 h of adipogenesis.

PRKAA2 (5'-AMP-activated protein kinase catalytic subunit alpha-2) up-regulates [this protein family] by phosphorylation; acting in AMPK.
  Evidence (PMID 20647423; Homo sapiens): Ampk recruitment and h2b ser36 phosphorylation colocalized within genes activated by ampk-dependent pathways, both in promoters and in transcribed regions.

RET (Proto-oncogene tyrosine-protein kinase receptor Ret) up-regulates [this protein family] by phosphorylation.
  Evidence (PMID 16153436; Homo sapiens; inferred from 70% of family members): We hypothesized that ret could directly phosphorylate fak and erk. erk 2 could be phosphorylated at y187 (y204 in erk1).

NR3C1 (Glucocorticoid receptor) down-regulates the activity of [this protein family] (indirect).
  Evidence (PMID 11742987; Mus musculus, NIH-3T3 cell; inferred from 70% of family members): Both induction of MKP-1 expression and inhibition of its degradation are necessary for glucocorticoid-mediated inhibition of Erk-1/2 activation.

PEA15 (Astrocytic phosphoprotein PEA-15) down-regulates [this protein family] (indirect).
  Evidence (PMID 11702783; Homo sapiens; inferred from 70% of family members): Here, we report that pea-15, a protein variably expressed in multiple cell types, blocks erk-dependent transcription and proliferation by binding erks and preventing their localization in the nucleus._ Pea-15 can redirect the biological outcome of map kinase signaling by regulating the subcellular localization of erk map kinase.

DUSP9 (Dual specificity protein phosphatase 9) down-regulates [this protein family] by binding.
  Evidence (PMID 21908610; Homo sapiens; inferred from 70% of family members): Here we demonstrate that inactivation of both erk1/2 and p38_ by dusp9/mkp-4 is mediated by a conserved arginine-rich kinase interaction motif located within the amino-terminal non-catalytic domain of the protein.

PPP2R5C (Serine/threonine-protein phosphatase 2A 56 kDa regulatory subunit gamma isoform) down-regulates [this protein family] by binding.
  Evidence (PMID 16456541; Homo sapiens; inferred from 70% of family members): B56-containing pp2a dephosphorylate erk and their activity is controlled by the early gene iex-1 and erk

DUSP1 (Dual specificity protein phosphatase 1) down-regulates [this protein family] by dephosphorylation.
  Evidence (PMID 10617468; Homo sapiens; inferred from 70% of family members): The mitogen-activated protein (map) kinase cascade is inactivated at the level of map kinase by members of the map kinase phosphatase (mkp) family, including mkp-1.

DUSP3 (Dual specificity protein phosphatase 3) down-regulates the activity of [this protein family] by dephosphorylation.
  Evidence (PMID 10224087; Chlorocebus aethiops, COS cell; inferred from 70% of family members): Extracellular regulated kinases (ERK) 1 and ERK2 are authentic substrates for the dual-specificity protein-tyrosine phosphatase VHR. A novel role in down-regulating the ERK pathway. Catalysis by VHR requires the native structure of ERK and is specific for tyrosine 185 of ERK2

DUSP4 (Dual specificity protein phosphatase 4) down-regulates the activity of [this protein family] by dephosphorylation.
  Evidence (PMID 7535768; Rattus norvegicus; inferred from 70% of family members): Dephosphorylation and Inactivation of ERKs ERK1 phosphorylated on either threonine (ERK1*Y204F) or tyrosine alone (ERK1*T202A) was utilized as a substrate for HVH2. Threonine 202 and tyrosine 204 in ERK1 (53) correspond to threonine 183 and tyrosine 185 in ERK2 which are the activation-phosphorylation sites by MEK(14, 15, 16). ERK1*, a kinase-deficient mutant, was phosphorylated on both threonine and tyrosine by MEK2 (Fig. 3B). ERK1*T202A, having threonine 202 substituted by an alanine, was phosphorylated only on tyrosine while ERK1*Y204F, having tyrosine 204 substituted by a phenylalanine, was phosphorylated only on threonine (Fig. 3B). GST-HVH2 dephosphorylated all three ERK1* mutants (Fig. 3A), suggesting that double phosphorylations of adjacent threonine and tyrosine were not a prerequisite for HVH2 recognition. However, HVH2 dephosphorylated ERK1* and ERK1*T202A more efficiently than ERK1*Y204F (Fig. 3A), indicating that HVH2 preferred phosphotyrosine over phosphothreonine. Interestingly, MEK also phosphorylated tyrosine residues more efficiently than threonine residues of ERK

DUSP5 (Dual specificity protein phosphatase 5) down-regulates [this protein family] by dephosphorylation.
  Evidence (PMID 10224087; Homo sapiens; inferred from 70% of family members): Extracellular regulated kinases (erk) 1 and erk2 are authentic substrates for the dual-specificity protein-tyrosine phosphatase vhr. A novel role in down-regulating the erk pathway

DUSP6 (Dual specificity protein phosphatase 6) down-regulates [this protein family] by dephosphorylation.
  Evidence (PMID 12840032; Homo sapiens; inferred from 70% of family members): P-erk1/2 proteins were efficiently dephosphorylated in vitro by protein phosphatases 1 and 2a (pp1/2a) and mapk phosphatase 3 (mkp3).

PP1 (protein family: PPP1CC, PPP1CA, PPP1CB) down-regulates [this protein family] by dephosphorylation.
  Evidence (PMID 12840032; Homo sapiens; inferred from 70% of family members): P-erk1/2 proteins were efficiently dephosphorylated in vitro by protein phosphatases 1 and 2a (pp1/2a) and mapk phosphatase 3 (mkp3). the dual specificity phosphatases that specifically dephosphorylate and inactivate the p-erk1/2 are called mapk phosphatases

PPP1CA (Serine/threonine-protein phosphatase PP1-alpha catalytic subunit) down-regulates [this protein family] by dephosphorylation.
  Evidence (PMID 12840032; Homo sapiens; inferred from 70% of family members): P-erk1/2 proteins were efficiently dephosphorylated in vitro by protein phosphatases 1 and 2a (pp1/2a) and mapk phosphatase 3 (mkp3). the dual specificity phosphatases that specifically dephosphorylate and inactivate the p-erk1/2 are called mapk phosphatases

PPP2CA (Serine/threonine-protein phosphatase 2A catalytic subunit alpha isoform) down-regulates [this protein family] by dephosphorylation.
  Evidence (PMID 12840032; Homo sapiens; inferred from 70% of family members): P-erk1/2 proteins were efficiently dephosphorylated in vitro by protein phosphatases 1 and 2a (pp1/2a) and mapk phosphatase 3 (mkp3).

PTPRJ (Receptor-type tyrosine-protein phosphatase eta) down-regulates [this protein family] by dephosphorylation.
  Evidence (PMID 12771128; Homo sapiens; inferred from 70% of family members): A dominant-negative mutant of high cell densityenhanced ptp 1 (dep-1)//cd148 as well as reduction of its expression by rna interference partially restore vegfr-2 phosphorylation and map kinase activation.

Regulated entity: Gbeta
Identifier: SIGNOR-PF4
Members: GNB5, GNB3, GNB1, GNB2, GNB4